Pathway: 7,8-dihydroneopterin triphosphate biosynthesis
Organism: Streptococcus pneumoniae (strain Hungary19A-6)

Class: Cofactor biosynthesis

Sub-pathway: 7,8-dihydroneopterin triphosphate from GTP
Step 1 of 1: GTP cyclohydrolase 1, gene folE (SPH_0408), UniProt B1I918, EC 3.5.4.16
  GTP + H2O = 7,8-dihydroneopterin 3'-triphosphate + formate + H(+) [RHEA:17473]
  Evidence for the pathway: by sequence model
